Organism: Streptococcus pneumoniae serotype 4 (strain ATCC BAA-334 / TIGR4)

Member: UTP--glucose-1-phosphate uridylyltransferase, gene cap4C (SP_2092), UniProt P58313, EC 2.7.7.9
  alpha-D-glucose 1-phosphate + UTP + H(+) = UDP-alpha-D-glucose + diphosphate [RHEA:19889]

Pathway: nucleotide-sugar metabolism (carbohydrate metabolism) in Streptococcus pneumoniae serotype 4 (strain ATCC BAA-334 / TIGR4).
